MNXR152817: Acyl-CoA dehydrogenase (decanoyl-CoA)

Reaction: decanoyl-CoA + NAD(+) = NADH + (2E)-decenoyl-CoA + H(+)
Mass and charge balanced.
Compounds:
- decanoyl-CoA (MNXM1092836; chebi:61430), C31H50N7O17P3S, charge -4, SMILES CCCCCCCCCC(=O)SCCNC(=O)CCNC(=O)[C@H](O)C(C)(C)COP(=O)([O-])OP(=O)([O-])OC[C@H]1O[C@@H](N2C=NC3=C2N=CN=C3N)[C@H](O)[C@@H]1OP(=O)([O-])[O-]
- NAD(+) (MNXM8; chebi:57540), C21H26N7O14P2, charge -1, SMILES NC(=O)C1=CC=C[N+]([C@@H]2O[C@H](COP(=O)([O-])OP(=O)([O-])OC[C@H]3O[C@@H](N4C=NC5=C4N=CN=C5N)[C@H](O)[C@@H]3O)[C@@H](O)[C@H]2O)=C1
- NADH (MNXM10; chebi:57945), C21H27N7O14P2, charge -2, SMILES NC(=O)C1=CN([C@@H]2O[C@H](COP(=O)([O-])OP(=O)([O-])OC[C@H]3O[C@@H](N4C=NC5=C4N=CN=C5N)[C@H](O)[C@@H]3O)[C@@H](O)[C@H]2O)C=CC1
- (2E)-decenoyl-CoA (MNXM1104631; chebi:61406), C31H48N7O17P3S, charge -4, SMILES CCCCCCC/C=C/C(=O)SCCNC(=O)CCNC(=O)[C@H](O)C(C)(C)COP(=O)([O-])OP(=O)([O-])OC[C@H]1O[C@@H](N2C=NC3=C2N=CN=C3N)[C@H](O)[C@@H]1OP(=O)([O-])[O-]
- H(+) (MNXM1; mnx:PROTON), H, charge 1, SMILES [H+]
EC numbers: 1.1.1; 1.3.99.3 (Transferred entry: 1.3.8.7, 1.3.8.8 and 1.3.8.9)

The same reaction in each source database:
- BiGG ACOAD4 (Acyl-CoA dehydrogenase (decanoyl-CoA)): Trans-Dec-2-enoyl-CoA + H+ + Nicotinamide adenine dinucleotide - reduced = Decanoyl-CoA (n-C10:0CoA) + Nicotinamide adenine dinucleotide
- SABIO-RK 4408: NAD+ + Decanoyl-CoA = NADH + H+ + trans-Dec-2-enoyl-CoA
- ModelSEED rxn10012 (acyl-CoA dehydrogenase (decanoyl-CoA); ACOAD4): NAD + Decanoyl-CoA = NADH + H+ + (2E)-Decenoyl-CoA
- VMH ACOAD4rev: h + Nicotinamide adenine dinucleotide - reduced + trans-Dec-2-enoyl-CoA => Nicotinamide adenine dinucleotide + Decanoyl-CoA (n-C10:0CoA)
